Relations of Homo sapiens TSPAN13 in Comparative Toxicogenomics Database, through Pathway Commons
Gene-to-gene relations here were derived automatically, often by joining two papers through a shared chemical. They need not mean that one gene acts on the other.

TSPAN13 has its expression controlled by NOG [PMID 27188386].
TSPAN13 is affected by (+)-catechin [PMID 24763279]; Arsenic [PMID 25304211]; N(alpha)-methyl-L-tryptophan [PMID 31054353]; Zinc deficiency [PMID 22171008]; aflatoxin B1 [PMID 27153756]; all-trans-retinoic acid [PMID 21934132]; aristolochic acid A [PMID 33212167]; bisphenol A [PMID 25181051, 29275510, 33670352]; carbamazepine [PMID 25979313]; cisplatin [PMID 27392435]; cyclosporin A [PMID 27989131]; dicrotophos [PMID 28302478]; dorsomorphin [PMID 27188386]; doxorubicin [PMID 29803840]; methylisothiazolinone [PMID 31629900]; paracetamol [PMID 22230336]; phenobarbital [PMID 19159669, 23091169]; potassium chromate [PMID 22714537]; silicon dioxide [PMID 25895662]; sodium arsenite [PMID 22714537, 28589171]; temozolomide [PMID 31758290]; trichostatin A [PMID 26272509, 27188386, 28542535]; triclosan [PMID 30510588]; urethane [PMID 28818685]; valproic acid [PMID 21427059, 23179753, 25979313, 29154799].